WEE1 (Homo sapiens): relations recorded in INOH
Pathway Commons derived these pairs by rule from the database's reactions. Any PMIDs belong to those reactions, and may not test the pair. Where INOH names a whole class, such as kinases, every member is listed, tested or not.

WEE1 changes the state of AKT1 [PMID 13678960, 15996891, 16303314]; AKT2 [PMID 13678960, 15996891, 16303314]; AKT3 [PMID 13678960, 15996891, 16303314].
WEE1 controls phosphorylation of AKT1 [PMID 15996891, 16303314]; AKT2 [PMID 15996891, 16303314]; AKT3 [PMID 15996891, 16303314].